pathway: Ethylbenzene degradation

ModelSEED model template for archaea, version 6. Each reaction is followed by the functional roles that bring it into a model.

NADH + O2 + H+ + Ethylenzene => NAD + cis-1,2-Dihydro-3-ethylcatechol (rxn03740; conditional)
NAD + cis-1,2-Dihydro-3-ethylcatechol <=> NADH + H+ + 3-Ethylcatechol (rxn03624; conditional)
O2 + 3-Ethylcatechol => H+ + 2-Hydroxy-6-oxo-octa-2,4-dienoate (rxn03716; gapfilling)
H2O + 2-Hydroxy-6-oxo-octa-2,4-dienoate <=> H+ + Propionate + Oxopent-4-enoate (rxn03667; conditional)
ATP + CoA + Benzoyl acetate => PPi + AMP + Benzoyl acetyl-CoA (rxn03752; conditional)
CoA + Benzoyl acetyl-CoA <=> Acetyl-CoA + H+ + Benzoyl-CoA (rxn03796; conditional)
CO2 + Acetophenone <=> H+ + Benzoyl acetate (rxn03753; conditional)
O2 + 2 Acetophenone => 2 2-Hydroxyacetophenone (rxn03727; conditional)
NADH + O2 + H+ + Ethylenzene => H2O + NAD + (S)-1-Phenylethanol (rxn11656; conditional)
NADH + O2 + H+ + (S)-1-Phenylethanol => 2 H2O + NAD + Acetophenone (rxn11657; conditional)